Cx3cl1 (MGI:MGI:1097153)
Organism: Mus musculus
Type: Gene Ontology causal activity model

Annotated activities:
- Cx3cl1 has chemokine activity [direct assay: PMID 9177350]
- Cx3cl1 acts causally upstream of or within wound healing (occurs in skin) [mutant phenotype: PMID 18097059]
- Cx3cl1 acts causally upstream of or within neutrophil chemotaxis [direct assay: PMID 9177350]
- Cx3cl1 acts causally upstream of or within macrophage chemotaxis [mutant phenotype: PMID 16272359]
- Cx3cl1 acts causally upstream of or within negative regulation of extrinsic apoptotic signaling pathway in absence of ligand [direct assay: PMID 18322241, PMID 18971423]
- Cx3cl1 acts causally upstream of or within lymphocyte chemotaxis [direct assay: PMID 9177350]
- Cx3cl1 acts causally upstream of or within positive regulation of angiogenesis [mutant phenotype: PMID 17971299]
- Cx3cl1 acts causally upstream of or within cytokine-mediated signaling pathway [mutant phenotype: PMID 18971423]
- Cx3cl1 acts causally upstream of or within angiogenesis involved in wound healing [mutant phenotype: PMID 18097059]
- Cx3cl1 acts causally upstream of or within positive regulation of transforming growth factor beta1 production [mutant phenotype: PMID 18097059]
Other statements:
- Cx3cl1 (located in cell surface) [direct assay: PMID 9177350]